# Deacylation: reactions of human microbiome metabolites

Source: MiMeDB, the Microbial Metabolites Database

## Reactions (main precursor => main product)
CL(14:1(11Z)/15:0/15:0/22:1(11Z)) => 2-MLCL(14:1(11Z)/0:0/15:0/22:1(11Z)); enzyme: Cardiolipin-specific deacylase 1, mitochondrial; found in 2 microbes, among them Saccharomyces cerevisiae, Schizosaccharomyces pombe; source RHEA
CL(14:1(11Z)/15:0/15:0/22:1(9Z)) => 2-MLCL(14:1(11Z)/0:0/15:0/22:1(9Z)); enzyme: Cardiolipin-specific deacylase 1, mitochondrial; found in 2 microbes, among them Saccharomyces cerevisiae, Schizosaccharomyces pombe; source RHEA
CL(14:1(11Z)/15:0/15:0/24:0) => 2-MLCL(14:1(11Z)/0:0/15:0/24:0); enzyme: Cardiolipin-specific deacylase 1, mitochondrial; found in 2 microbes, among them Saccharomyces cerevisiae, Schizosaccharomyces pombe; source RHEA
CL(14:1(11Z)/15:0/15:0/24:1(11Z)) => 2-MLCL(14:1(11Z)/0:0/15:0/24:1(11Z)); enzyme: Cardiolipin-specific deacylase 1, mitochondrial; found in 2 microbes, among them Saccharomyces cerevisiae, Schizosaccharomyces pombe; source RHEA
CL(14:1(11Z)/15:0/15:0/24:1(9Z)) => 2-MLCL(14:1(11Z)/0:0/15:0/24:1(9Z)); enzyme: Cardiolipin-specific deacylase 1, mitochondrial; found in 2 microbes, among them Saccharomyces cerevisiae, Schizosaccharomyces pombe; source RHEA
CL(14:1(11Z)/15:0/15:0/26:0) => 2-MLCL(14:1(11Z)/0:0/15:0/26:0); enzyme: Cardiolipin-specific deacylase 1, mitochondrial; found in 2 microbes, among them Saccharomyces cerevisiae, Schizosaccharomyces pombe; source RHEA
CL(14:1(11Z)/15:0/15:0/26:1(11Z)) => 2-MLCL(14:1(11Z)/0:0/15:0/26:1(11Z)); enzyme: Cardiolipin-specific deacylase 1, mitochondrial; found in 2 microbes, among them Saccharomyces cerevisiae, Schizosaccharomyces pombe; source RHEA
CL(14:1(11Z)/15:0/15:0/28:0) => 2-MLCL(14:1(11Z)/0:0/15:0/28:0); enzyme: Cardiolipin-specific deacylase 1, mitochondrial; found in 2 microbes, among them Saccharomyces cerevisiae, Schizosaccharomyces pombe; source RHEA
CL(14:1(11Z)/15:0/15:0/28:1(11Z)) => 2-MLCL(14:1(11Z)/0:0/15:0/28:1(11Z)); enzyme: Cardiolipin-specific deacylase 1, mitochondrial; found in 2 microbes, among them Saccharomyces cerevisiae, Schizosaccharomyces pombe; source RHEA
CL(14:1(11Z)/15:0/15:1(11Z)/16:0) => 2-MLCL(14:1(11Z)/0:0/15:1(11Z)/16:0); enzyme: Cardiolipin-specific deacylase 1, mitochondrial; found in 2 microbes, among them Saccharomyces cerevisiae, Schizosaccharomyces pombe; source RHEA
CL(14:1(11Z)/15:0/15:1(11Z)/16:1(11Z)) => 2-MLCL(14:1(11Z)/0:0/15:1(11Z)/16:1(11Z)); enzyme: Cardiolipin-specific deacylase 1, mitochondrial; found in 2 microbes, among them Saccharomyces cerevisiae, Schizosaccharomyces pombe; source RHEA
CL(14:1(11Z)/15:0/15:1(11Z)/16:1(9Z)) => 2-MLCL(14:1(11Z)/0:0/15:1(11Z)/16:1(9Z)); enzyme: Cardiolipin-specific deacylase 1, mitochondrial; found in 2 microbes, among them Saccharomyces cerevisiae, Schizosaccharomyces pombe; source RHEA
CL(14:1(11Z)/15:0/15:1(11Z)/18:0) => 2-MLCL(14:1(11Z)/0:0/15:1(11Z)/18:0); enzyme: Cardiolipin-specific deacylase 1, mitochondrial; found in 2 microbes, among them Saccharomyces cerevisiae, Schizosaccharomyces pombe; source RHEA
CL(14:1(11Z)/15:0/15:1(11Z)/18:1(11Z)) => 2-MLCL(14:1(11Z)/0:0/15:1(11Z)/18:1(11Z)); enzyme: Cardiolipin-specific deacylase 1, mitochondrial; found in 2 microbes, among them Saccharomyces cerevisiae, Schizosaccharomyces pombe; source RHEA
CL(14:1(11Z)/15:0/15:1(11Z)/18:1(9Z)) => 2-MLCL(14:1(11Z)/0:0/15:1(11Z)/18:1(9Z)); enzyme: Cardiolipin-specific deacylase 1, mitochondrial; found in 2 microbes, among them Saccharomyces cerevisiae, Schizosaccharomyces pombe; source RHEA
CL(14:1(11Z)/15:0/15:1(11Z)/20:0) => 2-MLCL(14:1(11Z)/0:0/15:1(11Z)/20:0); enzyme: Cardiolipin-specific deacylase 1, mitochondrial; found in 2 microbes, among them Saccharomyces cerevisiae, Schizosaccharomyces pombe; source RHEA
CL(14:1(11Z)/15:0/15:1(11Z)/20:1(11Z)) => 2-MLCL(14:1(11Z)/0:0/15:1(11Z)/20:1(11Z)); enzyme: Cardiolipin-specific deacylase 1, mitochondrial; found in 2 microbes, among them Saccharomyces cerevisiae, Schizosaccharomyces pombe; source RHEA
CL(14:1(11Z)/15:0/15:1(11Z)/20:1(13Z)) => 2-MLCL(14:1(11Z)/0:0/15:1(11Z)/20:1(13Z)); enzyme: Cardiolipin-specific deacylase 1, mitochondrial; found in 2 microbes, among them Saccharomyces cerevisiae, Schizosaccharomyces pombe; source RHEA
CL(14:1(11Z)/15:0/15:1(11Z)/22:0) => 2-MLCL(14:1(11Z)/0:0/15:1(11Z)/22:0); enzyme: Cardiolipin-specific deacylase 1, mitochondrial; found in 2 microbes, among them Saccharomyces cerevisiae, Schizosaccharomyces pombe; source RHEA
CL(14:1(11Z)/15:0/15:1(11Z)/22:1(11Z)) => 2-MLCL(14:1(11Z)/0:0/15:1(11Z)/22:1(11Z)); enzyme: Cardiolipin-specific deacylase 1, mitochondrial; found in 2 microbes, among them Saccharomyces cerevisiae, Schizosaccharomyces pombe; source RHEA
CL(14:1(11Z)/15:0/15:1(11Z)/22:1(9Z)) => 2-MLCL(14:1(11Z)/0:0/15:1(11Z)/22:1(9Z)); enzyme: Cardiolipin-specific deacylase 1, mitochondrial; found in 2 microbes, among them Saccharomyces cerevisiae, Schizosaccharomyces pombe; source RHEA
CL(14:1(11Z)/15:0/15:1(11Z)/24:0) => 2-MLCL(14:1(11Z)/0:0/15:1(11Z)/24:0); enzyme: Cardiolipin-specific deacylase 1, mitochondrial; found in 2 microbes, among them Saccharomyces cerevisiae, Schizosaccharomyces pombe; source RHEA
CL(14:1(11Z)/15:0/15:1(11Z)/24:1(11Z)) => 2-MLCL(14:1(11Z)/0:0/15:1(11Z)/24:1(11Z)); enzyme: Cardiolipin-specific deacylase 1, mitochondrial; found in 2 microbes, among them Saccharomyces cerevisiae, Schizosaccharomyces pombe; source RHEA
CL(14:1(11Z)/15:0/15:1(11Z)/24:1(9Z)) => 2-MLCL(14:1(11Z)/0:0/15:1(11Z)/24:1(9Z)); enzyme: Cardiolipin-specific deacylase 1, mitochondrial; found in 2 microbes, among them Saccharomyces cerevisiae, Schizosaccharomyces pombe; source RHEA
CL(14:1(11Z)/15:0/15:1(11Z)/26:0) => 2-MLCL(14:1(11Z)/0:0/15:1(11Z)/26:0); enzyme: Cardiolipin-specific deacylase 1, mitochondrial; found in 2 microbes, among them Saccharomyces cerevisiae, Schizosaccharomyces pombe; source RHEA
CL(14:1(11Z)/15:0/15:1(11Z)/26:1(11Z)) => 2-MLCL(14:1(11Z)/0:0/15:1(11Z)/26:1(11Z)); enzyme: Cardiolipin-specific deacylase 1, mitochondrial; found in 2 microbes, among them Saccharomyces cerevisiae, Schizosaccharomyces pombe; source RHEA
CL(14:1(11Z)/15:0/15:1(11Z)/28:0) => 2-MLCL(14:1(11Z)/0:0/15:1(11Z)/28:0); enzyme: Cardiolipin-specific deacylase 1, mitochondrial; found in 2 microbes, among them Saccharomyces cerevisiae, Schizosaccharomyces pombe; source RHEA
CL(14:1(11Z)/15:0/15:1(11Z)/28:1(11Z)) => 2-MLCL(14:1(11Z)/0:0/15:1(11Z)/28:1(11Z)); enzyme: Cardiolipin-specific deacylase 1, mitochondrial; found in 2 microbes, among them Saccharomyces cerevisiae, Schizosaccharomyces pombe; source RHEA
CL(14:1(11Z)/15:0/15:1(9Z)/16:0) => 2-MLCL(14:1(11Z)/0:0/15:1(9Z)/16:0); enzyme: Cardiolipin-specific deacylase 1, mitochondrial; found in 2 microbes, among them Saccharomyces cerevisiae, Schizosaccharomyces pombe; source RHEA
CL(14:1(11Z)/15:0/15:1(9Z)/16:1(11Z)) => 2-MLCL(14:1(11Z)/0:0/15:1(9Z)/16:1(11Z)); enzyme: Cardiolipin-specific deacylase 1, mitochondrial; found in 2 microbes, among them Saccharomyces cerevisiae, Schizosaccharomyces pombe; source RHEA
CL(14:1(11Z)/15:0/15:1(9Z)/16:1(9Z)) => 2-MLCL(14:1(11Z)/0:0/15:1(9Z)/16:1(9Z)); enzyme: Cardiolipin-specific deacylase 1, mitochondrial; found in 2 microbes, among them Saccharomyces cerevisiae, Schizosaccharomyces pombe; source RHEA
CL(14:1(11Z)/15:0/15:1(9Z)/18:0) => 2-MLCL(14:1(11Z)/0:0/15:1(9Z)/18:0); enzyme: Cardiolipin-specific deacylase 1, mitochondrial; found in 2 microbes, among them Saccharomyces cerevisiae, Schizosaccharomyces pombe; source RHEA
CL(14:1(11Z)/15:0/15:1(9Z)/18:1(11Z)) => 2-MLCL(14:1(11Z)/0:0/15:1(9Z)/18:1(11Z)); enzyme: Cardiolipin-specific deacylase 1, mitochondrial; found in 2 microbes, among them Saccharomyces cerevisiae, Schizosaccharomyces pombe; source RHEA
CL(14:1(11Z)/15:0/15:1(9Z)/18:1(9Z)) => 2-MLCL(14:1(11Z)/0:0/15:1(9Z)/18:1(9Z)); enzyme: Cardiolipin-specific deacylase 1, mitochondrial; found in 2 microbes, among them Saccharomyces cerevisiae, Schizosaccharomyces pombe; source RHEA
CL(14:1(11Z)/15:0/15:1(9Z)/20:0) => 2-MLCL(14:1(11Z)/0:0/15:1(9Z)/20:0); enzyme: Cardiolipin-specific deacylase 1, mitochondrial; found in 2 microbes, among them Saccharomyces cerevisiae, Schizosaccharomyces pombe; source RHEA
CL(14:1(11Z)/15:0/15:1(9Z)/20:1(11Z)) => 2-MLCL(14:1(11Z)/0:0/15:1(9Z)/20:1(11Z)); enzyme: Cardiolipin-specific deacylase 1, mitochondrial; found in 2 microbes, among them Saccharomyces cerevisiae, Schizosaccharomyces pombe; source RHEA
CL(14:1(11Z)/15:0/15:1(9Z)/20:1(13Z)) => 2-MLCL(14:1(11Z)/0:0/15:1(9Z)/20:1(13Z)); enzyme: Cardiolipin-specific deacylase 1, mitochondrial; found in 2 microbes, among them Saccharomyces cerevisiae, Schizosaccharomyces pombe; source RHEA
CL(14:1(11Z)/15:0/15:1(9Z)/22:0) => 2-MLCL(14:1(11Z)/0:0/15:1(9Z)/22:0); enzyme: Cardiolipin-specific deacylase 1, mitochondrial; found in 2 microbes, among them Saccharomyces cerevisiae, Schizosaccharomyces pombe; source RHEA
CL(14:1(11Z)/15:0/15:1(9Z)/22:1(11Z)) => 2-MLCL(14:1(11Z)/0:0/15:1(9Z)/22:1(11Z)); enzyme: Cardiolipin-specific deacylase 1, mitochondrial; found in 2 microbes, among them Saccharomyces cerevisiae, Schizosaccharomyces pombe; source RHEA
CL(14:1(11Z)/15:0/15:1(9Z)/22:1(9Z)) => 2-MLCL(14:1(11Z)/0:0/15:1(9Z)/22:1(9Z)); enzyme: Cardiolipin-specific deacylase 1, mitochondrial; found in 2 microbes, among them Saccharomyces cerevisiae, Schizosaccharomyces pombe; source RHEA
CL(14:1(11Z)/15:0/15:1(9Z)/24:0) => 2-MLCL(14:1(11Z)/0:0/15:1(9Z)/24:0); enzyme: Cardiolipin-specific deacylase 1, mitochondrial; found in 2 microbes, among them Saccharomyces cerevisiae, Schizosaccharomyces pombe; source RHEA
CL(14:1(11Z)/15:0/15:1(9Z)/24:1(11Z)) => 2-MLCL(14:1(11Z)/0:0/15:1(9Z)/24:1(11Z)); enzyme: Cardiolipin-specific deacylase 1, mitochondrial; found in 2 microbes, among them Saccharomyces cerevisiae, Schizosaccharomyces pombe; source RHEA
CL(14:1(11Z)/15:0/15:1(9Z)/24:1(9Z)) => 2-MLCL(14:1(11Z)/0:0/15:1(9Z)/24:1(9Z)); enzyme: Cardiolipin-specific deacylase 1, mitochondrial; found in 2 microbes, among them Saccharomyces cerevisiae, Schizosaccharomyces pombe; source RHEA
CL(14:1(11Z)/15:0/15:1(9Z)/26:0) => 2-MLCL(14:1(11Z)/0:0/15:1(9Z)/26:0); enzyme: Cardiolipin-specific deacylase 1, mitochondrial; found in 2 microbes, among them Saccharomyces cerevisiae, Schizosaccharomyces pombe; source RHEA
CL(14:1(11Z)/15:0/15:1(9Z)/26:1(11Z)) => 2-MLCL(14:1(11Z)/0:0/15:1(9Z)/26:1(11Z)); enzyme: Cardiolipin-specific deacylase 1, mitochondrial; found in 2 microbes, among them Saccharomyces cerevisiae, Schizosaccharomyces pombe; source RHEA
CL(14:1(11Z)/15:0/15:1(9Z)/28:0) => 2-MLCL(14:1(11Z)/0:0/15:1(9Z)/28:0); enzyme: Cardiolipin-specific deacylase 1, mitochondrial; found in 2 microbes, among them Saccharomyces cerevisiae, Schizosaccharomyces pombe; source RHEA
CL(14:1(11Z)/15:0/15:1(9Z)/28:1(11Z)) => 2-MLCL(14:1(11Z)/0:0/15:1(9Z)/28:1(11Z)); enzyme: Cardiolipin-specific deacylase 1, mitochondrial; found in 2 microbes, among them Saccharomyces cerevisiae, Schizosaccharomyces pombe; source RHEA
CL(14:1(11Z)/15:0/16:0/23:1(11Z)) => 2-MLCL(16:0/23:1(11Z)/14:1(11Z)/0:0); enzyme: Cardiolipin-specific deacylase 1, mitochondrial; found in 2 microbes, among them Saccharomyces cerevisiae, Schizosaccharomyces pombe; source RHEA
CL(14:1(11Z)/15:0/16:0/23:1(9Z)) => 2-MLCL(16:0/23:1(9Z)/14:1(11Z)/0:0); enzyme: Cardiolipin-specific deacylase 1, mitochondrial; found in 2 microbes, among them Saccharomyces cerevisiae, Schizosaccharomyces pombe; source RHEA
CL(14:1(11Z)/15:0/16:0/25:0) => 2-MLCL(16:0/25:0/14:1(11Z)/0:0); enzyme: Cardiolipin-specific deacylase 1, mitochondrial; found in 2 microbes, among them Saccharomyces cerevisiae, Schizosaccharomyces pombe; source RHEA
CL(14:1(11Z)/15:0/16:0/25:1(11Z)) => 2-MLCL(16:0/25:1(11Z)/14:1(11Z)/0:0); enzyme: Cardiolipin-specific deacylase 1, mitochondrial; found in 2 microbes, among them Saccharomyces cerevisiae, Schizosaccharomyces pombe; source RHEA
CL(14:1(11Z)/15:0/16:0/25:1(9Z)) => 2-MLCL(16:0/25:1(9Z)/14:1(11Z)/0:0); enzyme: Cardiolipin-specific deacylase 1, mitochondrial; found in 2 microbes, among them Saccharomyces cerevisiae, Schizosaccharomyces pombe; source RHEA
CL(14:1(11Z)/15:0/16:0/27:0) => 2-MLCL(16:0/27:0/14:1(11Z)/0:0); enzyme: Cardiolipin-specific deacylase 1, mitochondrial; found in 2 microbes, among them Saccharomyces cerevisiae, Schizosaccharomyces pombe; source RHEA
CL(14:1(11Z)/15:0/16:0/27:1(11Z)) => 2-MLCL(16:0/27:1(11Z)/14:1(11Z)/0:0); enzyme: Cardiolipin-specific deacylase 1, mitochondrial; found in 2 microbes, among them Saccharomyces cerevisiae, Schizosaccharomyces pombe; source RHEA
CL(14:1(11Z)/15:0/16:0/27:1(9Z)) => 2-MLCL(16:0/27:1(9Z)/14:1(11Z)/0:0); enzyme: Cardiolipin-specific deacylase 1, mitochondrial; found in 2 microbes, among them Saccharomyces cerevisiae, Schizosaccharomyces pombe; source RHEA
CL(14:1(11Z)/15:0/16:1(11Z)/23:1(11Z)) => 2-MLCL(16:1(11Z)/23:1(11Z)/14:1(11Z)/0:0); enzyme: Cardiolipin-specific deacylase 1, mitochondrial; found in 2 microbes, among them Saccharomyces cerevisiae, Schizosaccharomyces pombe; source RHEA
CL(14:1(11Z)/15:0/16:1(11Z)/23:1(9Z)) => 2-MLCL(16:1(11Z)/23:1(9Z)/14:1(11Z)/0:0); enzyme: Cardiolipin-specific deacylase 1, mitochondrial; found in 2 microbes, among them Saccharomyces cerevisiae, Schizosaccharomyces pombe; source RHEA
CL(14:1(11Z)/15:0/16:1(11Z)/25:0) => 2-MLCL(16:1(11Z)/25:0/14:1(11Z)/0:0); enzyme: Cardiolipin-specific deacylase 1, mitochondrial; found in 2 microbes, among them Saccharomyces cerevisiae, Schizosaccharomyces pombe; source RHEA
CL(14:1(11Z)/15:0/16:1(11Z)/25:1(11Z)) => 2-MLCL(16:1(11Z)/25:1(11Z)/14:1(11Z)/0:0); enzyme: Cardiolipin-specific deacylase 1, mitochondrial; found in 2 microbes, among them Saccharomyces cerevisiae, Schizosaccharomyces pombe; source RHEA
CL(14:1(11Z)/15:1(11Z)/15:1(11Z)/28:0) => 2-MLCL(14:1(11Z)/0:0/15:1(11Z)/28:0); enzyme: Cardiolipin-specific deacylase 1, mitochondrial; found in 2 microbes, among them Saccharomyces cerevisiae, Schizosaccharomyces pombe; source RHEA
CL(14:1(11Z)/15:1(11Z)/15:1(11Z)/28:1(11Z)) => 2-MLCL(14:1(11Z)/0:0/15:1(11Z)/28:1(11Z)); enzyme: Cardiolipin-specific deacylase 1, mitochondrial; found in 2 microbes, among them Saccharomyces cerevisiae, Schizosaccharomyces pombe; source RHEA
CL(14:1(11Z)/15:1(11Z)/15:1(9Z)/16:0) => 2-MLCL(14:1(11Z)/0:0/15:1(9Z)/16:0); enzyme: Cardiolipin-specific deacylase 1, mitochondrial; found in 2 microbes, among them Saccharomyces cerevisiae, Schizosaccharomyces pombe; source RHEA
CL(14:1(11Z)/15:1(11Z)/15:1(9Z)/16:1(11Z)) => 2-MLCL(14:1(11Z)/0:0/15:1(9Z)/16:1(11Z)); enzyme: Cardiolipin-specific deacylase 1, mitochondrial; found in 2 microbes, among them Saccharomyces cerevisiae, Schizosaccharomyces pombe; source RHEA
CL(14:1(11Z)/15:1(11Z)/15:1(9Z)/16:1(9Z)) => 2-MLCL(14:1(11Z)/0:0/15:1(9Z)/16:1(9Z)); enzyme: Cardiolipin-specific deacylase 1, mitochondrial; found in 2 microbes, among them Saccharomyces cerevisiae, Schizosaccharomyces pombe; source RHEA
CL(14:1(11Z)/15:1(11Z)/15:1(9Z)/18:0) => 2-MLCL(14:1(11Z)/0:0/15:1(9Z)/18:0); enzyme: Cardiolipin-specific deacylase 1, mitochondrial; found in 2 microbes, among them Saccharomyces cerevisiae, Schizosaccharomyces pombe; source RHEA
CL(14:1(11Z)/15:1(11Z)/15:1(9Z)/18:1(11Z)) => 2-MLCL(14:1(11Z)/0:0/15:1(9Z)/18:1(11Z)); enzyme: Cardiolipin-specific deacylase 1, mitochondrial; found in 2 microbes, among them Saccharomyces cerevisiae, Schizosaccharomyces pombe; source RHEA
CL(14:1(11Z)/15:1(11Z)/15:1(9Z)/18:1(9Z)) => 2-MLCL(14:1(11Z)/0:0/15:1(9Z)/18:1(9Z)); enzyme: Cardiolipin-specific deacylase 1, mitochondrial; found in 2 microbes, among them Saccharomyces cerevisiae, Schizosaccharomyces pombe; source RHEA
CL(14:1(11Z)/15:1(11Z)/15:1(9Z)/20:0) => 2-MLCL(14:1(11Z)/0:0/15:1(9Z)/20:0); enzyme: Cardiolipin-specific deacylase 1, mitochondrial; found in 2 microbes, among them Saccharomyces cerevisiae, Schizosaccharomyces pombe; source RHEA
CL(14:1(11Z)/15:1(11Z)/15:1(9Z)/20:1(11Z)) => 2-MLCL(14:1(11Z)/0:0/15:1(9Z)/20:1(11Z)); enzyme: Cardiolipin-specific deacylase 1, mitochondrial; found in 2 microbes, among them Saccharomyces cerevisiae, Schizosaccharomyces pombe; source RHEA
CL(14:1(11Z)/15:1(11Z)/15:1(9Z)/20:1(13Z)) => 2-MLCL(14:1(11Z)/0:0/15:1(9Z)/20:1(13Z)); enzyme: Cardiolipin-specific deacylase 1, mitochondrial; found in 2 microbes, among them Saccharomyces cerevisiae, Schizosaccharomyces pombe; source RHEA
CL(14:1(11Z)/15:1(11Z)/15:1(9Z)/22:0) => 2-MLCL(14:1(11Z)/0:0/15:1(9Z)/22:0); enzyme: Cardiolipin-specific deacylase 1, mitochondrial; found in 2 microbes, among them Saccharomyces cerevisiae, Schizosaccharomyces pombe; source RHEA
CL(14:1(11Z)/15:1(11Z)/15:1(9Z)/22:1(11Z)) => 2-MLCL(14:1(11Z)/0:0/15:1(9Z)/22:1(11Z)); enzyme: Cardiolipin-specific deacylase 1, mitochondrial; found in 2 microbes, among them Saccharomyces cerevisiae, Schizosaccharomyces pombe; source RHEA
CL(14:1(11Z)/15:1(11Z)/15:1(9Z)/22:1(9Z)) => 2-MLCL(14:1(11Z)/0:0/15:1(9Z)/22:1(9Z)); enzyme: Cardiolipin-specific deacylase 1, mitochondrial; found in 2 microbes, among them Saccharomyces cerevisiae, Schizosaccharomyces pombe; source RHEA
CL(14:1(11Z)/15:1(11Z)/15:1(9Z)/24:0) => 2-MLCL(14:1(11Z)/0:0/15:1(9Z)/24:0); enzyme: Cardiolipin-specific deacylase 1, mitochondrial; found in 2 microbes, among them Saccharomyces cerevisiae, Schizosaccharomyces pombe; source RHEA
CL(14:1(11Z)/15:1(11Z)/15:1(9Z)/24:1(11Z)) => 2-MLCL(14:1(11Z)/0:0/15:1(9Z)/24:1(11Z)); enzyme: Cardiolipin-specific deacylase 1, mitochondrial; found in 2 microbes, among them Saccharomyces cerevisiae, Schizosaccharomyces pombe; source RHEA
CL(14:1(11Z)/15:1(11Z)/15:1(9Z)/24:1(9Z)) => 2-MLCL(14:1(11Z)/0:0/15:1(9Z)/24:1(9Z)); enzyme: Cardiolipin-specific deacylase 1, mitochondrial; found in 2 microbes, among them Saccharomyces cerevisiae, Schizosaccharomyces pombe; source RHEA
CL(14:1(11Z)/15:1(11Z)/15:1(9Z)/26:0) => 2-MLCL(14:1(11Z)/0:0/15:1(9Z)/26:0); enzyme: Cardiolipin-specific deacylase 1, mitochondrial; found in 2 microbes, among them Saccharomyces cerevisiae, Schizosaccharomyces pombe; source RHEA
CL(14:1(11Z)/15:1(11Z)/15:1(9Z)/26:1(11Z)) => 2-MLCL(14:1(11Z)/0:0/15:1(9Z)/26:1(11Z)); enzyme: Cardiolipin-specific deacylase 1, mitochondrial; found in 2 microbes, among them Saccharomyces cerevisiae, Schizosaccharomyces pombe; source RHEA
CL(14:1(11Z)/15:1(11Z)/15:1(9Z)/28:0) => 2-MLCL(14:1(11Z)/0:0/15:1(9Z)/28:0); enzyme: Cardiolipin-specific deacylase 1, mitochondrial; found in 2 microbes, among them Saccharomyces cerevisiae, Schizosaccharomyces pombe; source RHEA
CL(14:1(11Z)/15:1(11Z)/15:1(9Z)/28:1(11Z)) => 2-MLCL(14:1(11Z)/0:0/15:1(9Z)/28:1(11Z)); enzyme: Cardiolipin-specific deacylase 1, mitochondrial; found in 2 microbes, among them Saccharomyces cerevisiae, Schizosaccharomyces pombe; source RHEA